Category: Microsome
Organism: Homo sapiens
Source: UniProt keyword, keyword

Members (116):
AADAC, ACSBG1, ACSL1, ACSL3, ACSL4, ACSL6, AHCYL1, AHCYL2, ALDH3A2, C8orf17, CAVIN1, CLU, CYB5A, CYP17A1, CYP19A1, CYP1A1, CYP1A2, CYP1B1, CYP21A2, CYP26A1, CYP26B1, CYP2A13, CYP2A6, CYP2A7, CYP2B6, CYP2C18, CYP2C19, CYP2C8, CYP2C9, CYP2D6, CYP2E1, CYP2F1, CYP2J2, CYP2R1, CYP2S1, CYP2U1, CYP2W1, CYP39A1, CYP3A4, CYP3A43, CYP3A5, CYP3A7, CYP46A1, CYP4A11, CYP4A22, CYP4B1, CYP4F11, CYP4F12, CYP4F2, CYP4F22
CYP4F3, CYP4F8, CYP4X1, CYP4Z1, CYP51A1, CYP7A1, CYP7B1, CYP8B1, DHRS9, DNAJA1, DNAJC1, DSE, EPHX1, EPHX3, FA2H, FBXO2, FLRT2, FMO2, FMO3, FMO4, FMO5, FMO6P, GLUL, HMOX2, HNRNPR, HPS6, HSD11B2, HSD17B6, HSPA13, KLK6, LRRC59, MGST2, MTOR, NAT8L, NCEH1, NEU4, OAS1, PGRMC1, PIK3C2B, POMP, PTGS1, PTGS2, RDH10, RDH16, RPE65, SEC16A, SLC26A6, SLC27A2, SLC27A5, SQLE
SRD5A1, SRD5A2, SRPK1, SULT2B1, SYNCRIP, TAPBPL, TCL1A, TFPI, TM7SF2, TMT1A, TMT1B, TXNRD3, UGT1A6, UGT2B10, UGT2B11, VAC14